Category: Other;Synaptogyrin
Organism: Homo sapiens
Source: Almen2009, classes

Members (4):
A8MWL6, SYNGR1, SYNGR3, SYNGR4